Relations of Homo sapiens LINC00462 in Comparative Toxicogenomics Database, through Pathway Commons

LINC00462 is affected by S-(1,2-dichlorovinyl)-L-cysteine [PMID 35811015].